Left side:
- Li(+) [lithium(1+)] (outside): CHEBI:49713; formula Li, charge 1; SMILES [Li+]
- H(+) [hydron] (inside): CHEBI:15378; formula H, charge 1; SMILES [H+]
Right side:
- Li(+) [lithium(1+)] (inside): CHEBI:49713; formula Li, charge 1; SMILES [Li+]
- H(+) [hydron] (outside): CHEBI:15378; formula H, charge 1; SMILES [H+]
Reaction SMILES (left to right): [Li+].[H+]>>[Li+].[H+]
Status: approved, transport across a membrane, chemically balanced.

Enzymes curated in Swiss-Prot (12 proteins, 10 organisms):
- Bison bison bison (North American plains bison): SLC9B2, Sodium/hydrogen exchanger 9B2 (A0A6P3HVI0; experimental; PMID:35173351)
- Homo sapiens (Human): SLC9A1, Sodium/hydrogen exchanger 1 (P19634; experimental; PMID:7603840); SLC9B2, Sodium/hydrogen exchanger 9B2 (Q86UD5; experimental; PMID:22948142, PMID:28154142, PMID:36177733)
- Bos taurus (Bovine): SLC9A1, Sodium/hydrogen exchanger 1 (Q28036; by similarity)
- Cricetulus griseus (Chinese hamster) (Cricetulus barabensis griseus): SLC9A1, Sodium/hydrogen exchanger 1 (P48761; by similarity)
- Mus musculus (Mouse): Slc9b2, Sodium/hydrogen exchanger 9B2 (Q5BKR2; by similarity); Slc9a1, Sodium/hydrogen exchanger 1 (Q61165; by similarity)
- Oryctolagus cuniculus (Rabbit): SLC9A1, Sodium/hydrogen exchanger 1 (P23791; by similarity)
- Pongo abelii (Sumatran orangutan) (Pongo pygmaeus abelii): SLC9B2, Sodium/hydrogen exchanger 9B2 (Q5R6B8; by similarity)
- Rattus norvegicus (Rat): Slc9a1, Sodium/hydrogen exchanger 1 (P26431; by similarity)
- Sus scrofa (Pig): SLC9A1, Sodium/hydrogen exchanger 1 (P48762; by similarity)
- Xenopus tropicalis (Western clawed frog) (Silurana tropicalis): slc9b2, Sodium/hydrogen exchanger 9B2 (A4IHB9; by similarity)

Literature: PMID:2991259, PMID:6325586, PMID:7309738, PMID:28154142, PMID:22948142

These participants make up RHEA:72407: Li(+)(out) + H(+)(in) = Li(+)(in) + H(+)(out)
